GCH1: innate immunity interactions
Curated in InnateDB. Organism: Homo sapiens.

- GCH1 physically associates with YWHAZ (physical association). coimmunoprecipitation, epithelial cell, embryonic kidney cell line, PMID 21988832
- GCH1 physically associates with YWHAZ (physical association). pull down, epithelial cell, embryonic kidney cell line, PMID 21988832